A compound

Properties:
- Formula: C18H21N2O5S. K
- Exact mass: 416.0808
- Mol weight: 416.53

This compound is Propicillin potassium.
KEGG compound C13110
Also called: Brocillin

Comment:
- Same as: D01649

Cross-references:
- CAS: 1245-44-9
- PubChem: 585174
- ChEBI: 32062
- J-GLOBAL: J8.776I
